Possible Homo sapiens genes, matched automatically to the figure's text: TRIM25, AN, TRAF3, TBK1, IRF3
Possible Mus musculus genes, matched automatically to the figure's text: Trim25, Traf3, Tbk1, Irf3

Caption: Mechanisms of coronavirus N protein inhibiting IFN-β production. SARS-CoV, MHV, and PDCoV inhibit interferon production by targeting molecules upstream of the RLR signaling pathway (RIG-I), while PEDV and SADS-CoV, which belong to the genus Alphacoronavirus, inhibit interferon production by targeting molecules downstream of the RLRs signaling pathway (TBK1).
Paper: Swine Acute Diarrhea Syndrome Coronavirus Nucleocapsid Protein Antagonizes Interferon-β Production via Blocking the Interaction Between TRAF3 and TBK1. Zhihai Zhou, et al. Front Immunol. 2021;12:573078. PMC7937869, F7
Pathway figure: Coronavirus N protein inhibiting IFNB production
